Organism: Homo sapiens

Ligands in cell-cell communication lists:
LUM (Lumican): listed by ConnectomeDB2025; PMID 25304424
TIMP2 (Metalloproteinase inhibitor 2): listed by ConnectomeDB2025; PMID 18055817
TIMP3 (Metalloproteinase inhibitor 3): listed by NicheNet v2

Receptor: MMP14
Protein name: Matrix metalloproteinase-14